B3glct mouse PMID:31600785
Organism: Mus musculus
Type: Gene Ontology causal activity model

Activities:
1. activity of B3glct [PMID 31600785]
   is causally upstream of or within cranial skeletal system development [PMID 31600785]
2. activity of B3glct [PMID 31600785]
   is causally upstream of or within skeletal system development [PMID 31600785]
3. activity of B3glct [PMID 31600785]
   is causally upstream of or within brain development [PMID 31600785]
4. activity of B3glct [PMID 31600785]
   is causally upstream of or within limb development [PMID 31600785]
5. activity of B3glct [PMID 31600785]
   is causally upstream of or within camera-type eye development [PMID 31600785]
6. activity of B3glct [PMID 31600785]
   is causally upstream of or within roof of mouth development [PMID 31600785]
7. activity of B3glct [PMID 31600785]
   is causally upstream of or within protein secretion [PMID 31600785]

Gene products: B3glct